Organism: Bacillus subtilis (strain 168)

Member: Allantoate amidohydrolase, gene pucF (BSU32530), UniProt O32149, EC 3.5.3.9
  allantoate + H2O + 2 H(+) = (S)-2-ureidoglycine + NH4(+) + CO2 [RHEA:27485]
  Cofactors: Zn(2+)
  Location: Cytoplasm
  Function: Involved in the anaerobic nitrogen utilization via the assimilation of allantoin (PubMed:11344136). Catalyzes specifically the hydrolysis of allantoate to yield CO2, NH3 and S-ureidoglycine, which is unstable and readily undergoes a second deamination by S-ureidoglycine aminohydrolase AllE to yield S-ureidoglycolate and NH3 (By similarity).
  Evidence for the pathway: curator inference (PMID:11344136)
Member: (S)-ureidoglycine--glyoxylate transaminase, gene pucG (BSU32520), UniProt O32148, EC 2.6.1.112
  (S)-2-ureidoglycine + glyoxylate = N-carbamoyl-2-oxoglycine + glycine [RHEA:33867] PMID:20852637
  Cofactors: pyridoxal 5'-phosphate
  Evidence for the pathway: curator inference (PMID:11344136, PMID:20852637)

Sub-pathway: allantoate from (S)-allantoin
Step 1 of 1: Allantoinase, gene allB (BSU32410), UniProt O32137, EC 3.5.2.5
  (S)-allantoin + H2O = allantoate + H(+) [RHEA:17029]
  Cofactors: Zn(2+)
  Function: Catalyzes the conversion of allantoin (5-ureidohydantoin) to allantoic acid by hydrolytic cleavage of the five-member hydantoin ring.
  Evidence for the pathway: by sequence model

Pathway: (S)-allantoin degradation (nitrogen metabolism) in Bacillus subtilis (strain 168).
